microRNA: hsa-miR-6880-5p
Species: Homo sapiens
Database: miRTarBase
Content: experimentally tested microRNA to target interactions; genes are those of the organism named

Weak evidence from HITS-CLIP, PMID 19536157 (3):
LYRM4, SLC38A1, TP53

Weak evidence from HITS-CLIP, PMID 22927820 (1):
SAR1B

Weak evidence from HITS-CLIP, PMID 23313552 (14):
- CCDC77 (coiled-coil domain containing 77)
- STEEP1 (STING1 ER exit protein 1)
- GAPVD1 (GTPase activating protein and VPS9 domains 1)
- SLC25A32 (solute carrier family 25 member 32)
- KLHL30 (kelch like family member 30)
- CNNM3 (cyclin and CBS domain divalent metal cation transport mediator 3)
- GNE (glucosamine (UDP-N-acetyl)-2-epimerase/N-acetylmannosamine kinase)
- KRT80 (keratin 80)
- TBC1D19 (TBC1 domain family member 19)
- SPINDOC (spindlin interactor and repressor of chromatin binding)
- C1orf174 (chromosome 1 open reading frame 174)
- BRIX1 (biogenesis of ribosomes BRX1)
- MRPL10 (mitochondrial ribosomal protein L10)
- COX6B1 (cytochrome c oxidase subunit 6B1)

Weak evidence from HITS-CLIP, PMID 23706177 (4):
- CEP57L1 (centrosomal protein 57 like 1)
- MACC1 (MET transcriptional regulator MACC1)
- TVP23C (trans-golgi network vesicle protein 23 homolog C)
- ZDBF2 (zinc finger DBF-type containing 2)

Weak evidence from HITS-CLIP, PMID 23824327 (10):
- ZNF500 (zinc finger protein 500)
- PPM1L (protein phosphatase, Mg2+/Mn2+ dependent 1L)
- PLCE1 (phospholipase C epsilon 1)
- CAPN7 (calpain 7)
- RPL28 (ribosomal protein L28)
- EBNA1BP2 (EBNA1 binding protein 2)
- MRM3 (mitochondrial rRNA methyltransferase 3)
- MAK (male germ cell associated kinase)
- CNBP (CCHC-type zinc finger nucleic acid binding protein)
- CD226 (CD226 molecule)

Weak evidence from HITS-CLIP, PMID 24906430 (2):
NOP14, ZNF529

Weak evidence from HITS-CLIP, PMID 27418678 (4):
IFFO2 PNPLA3 RAB21 RAB9A

Weak evidence from PAR-CLIP, PMID 20371350 (18):
DBNDD2, DIPK2B, EN2, ISLR2, KLK10, LLPH, MTF2, NKAP, OTUD7B, PEDS1, PEDS1-UBE2V1, PODXL, QPCT, RAB6C, RAC3, SCOC, TRAF6, UBE2V1

Weak evidence from PAR-CLIP, PMID 21572407 (7):
NCBP3, NCR3LG1, CLIC4, BMP3, PEX11B, PMPCA, ZBTB8A

Weak evidence from PAR-CLIP, PMID 22012620 (3):
EMP2, PPP6R1, ZNF853

Weak evidence from PAR-CLIP, PMID 22100165 (2):
- CCBE1 (collagen and calcium binding EGF domains 1)
- CENPN (centromere protein N)

Weak evidence from PAR-CLIP, PMID 22291592 (1):
EDAR

Weak evidence from PAR-CLIP, PMID 23446348 (27):
ZNF141, SLC30A5, GLRX, HACD2, ZNF584, PROM2, SPTBN2, ZDHHC18, MTHFD2, MRPS16, IGF1, ZNF431, TIGAR, ZNF100, PTBP2, CDK19, OR7D2, AGTPBP1, NPAP1, PGPEP1, ZNF250, FAM161B, NIPAL3, DNAJC24, DYRK1A,
CECR2, CSDC2

Weak evidence from PAR-CLIP, PMID 23592263 (101):
ABCF1, AP1S3, ASTN2, BICDL1, BTF3L4, C3, CDCA8, CDKN1A, CES2, CLCC1, CLPSL1, CSNK1E, CYP2B6, CYP2C19, CYP4A11, CYP4A22, DNAL1, ELOVL1, FNDC3B, FXR2, FXYD1, GIGYF1, GLG1, GLYR1, GPIHBP1,
GPRC5A, GPX7, GTF2F1, HAVCR1, HIF3A, HIRIP3, HMX1, IFNLR1, KLF16, KLHL21, KRR1, LAX1, LRP10, LTBP2, LY6E, MAFK, MARVELD2, MEX3A, MIDN, MKLN1, MPL, MPLKIP, MRPL12, MTMR10, MTSS2,
MXI1, MXRA7, NACC2, NLRP6, NOC2L, NRXN3, NUFIP2, PABPC1L2A, PABPC1L2B, PACSIN1, PARP11, PEG10, PHF12, PITPNA, PKM, PNMA8B, POLR2J3, PRRC2B, PTGES3L, RANGAP1, RECK, RNF157, RNF41, SCO1, SERBP1,
SESTD1, SIKE1, SLC2A4, SLC38A7, SPOUT1, SRSF1, SUMO2, TAOK1, TCOF1, TMEM239, TMEM254, TOR1AIP2, TRAF1, TSR1, UBFD1, UPK3BL1, VPS33A, VWA1, XPO4, ZFP69B, ZMAT5, ZNF17, ZNF587, ZNF611, ZNF689,
ZNF786

Weak evidence from PAR-CLIP, PMID 24398324 (2):
ANKRD45, TXNIP

Weak evidence from PAR-CLIP, PMID 26701625 (55):
BCL2L1, ZMIZ2, NPR1, ZNF251, RBM28, MRPL44, NPLOC4, SIRPA, GET3, PTMA, PLCD1, NUGGC, FAT3, PLXNB1, PGBD4, REXO1, SLC36A2, SRF, TMEM41B, PTMS, HPCAL1, COL1A1, ZNF609, ARL2, SETDB1,
PTPN1, HNRNPUL1, TNPO2, ATP8B2, ANKRD52, SLC9A7, IRGQ, HP1BP3, PLEC, ISY1-RAB43, MRO, FGFR1, ARHGAP35, PLAGL2, ADGRE5, PPP2R2A, SUPT4H1, EVI5, PDCL3, MAFG, CHD4, MSI2, ADAMTSL1, PLD3, STUM,
YARS1, KIAA0513, CBS, PIGW, RAB43

Weak evidence from PAR-CLIP, PMID 27292025 (59):
NEURL4, GNL3L, CLN8, SLC10A3, TGIF1, QTRT2, SPTLC3, GARIN1A, MAN1C1, BMP8A, DYNC1LI2, SLC41A2, SLC25A16, PKNOX1, PDGFB, VDR, RAB5C, ATP5F1A, GDPGP1, ABCF3, SPCS3, RC3H1, SNTB2, ERGIC1, ATP1B4,
TGS1, CHMP1B, FBXO48, CFL2, NUDT19, HSD17B13, PDZD4, BMPR1A, GGCX, ZDHHC24, PRPS1, PPP1R12B, RHOF, TANK, CYTH2, RBSN, NFAT5, PPIA, ESCO2, HACE1, GLP2R, TACO1, OPRK1, DUSP9, LYZ,
TAT, KCNE4, LRRD1, LAT2, SGSM2, FDXACB1, TXNL4B, HSD17B12, STYX
